One subsystem of OptFlux repository model iFap484, a genome-scale metabolic model of Faecalibacterium prausnitzii: 1 reaction and 1 gene.

1. Allose 6-phosphate isomerase, EC 5.3.1.6
   D-Allose 6-phosphate_C6H13O9P <-> Allulose 6-phosphate_C6H11O9P  (cytosol)
   Genes: FAEPRAA2165_01115

Subsystem: Allose